Inhibition, Chitinase leads to Decrease, Digestion of old cuticle
Key event relationship 2170, AOP-Wiki
Upstream event: Inhibition, Chitinase
Downstream event: Decrease, Digestion of old cuticle

Part of:
- Chitinase inhibition leading to mortality (AOP 358)